(4E,8E)-10-(4,6-dihydroxy-7-methyl-3-oxo-1,3-dihydro-2-benzofuran-5-yl)-4,8-dimethyldeca-4,8-dienoate (cpd39297) in ModelSEED biochemistry

formula C21H25O6, charge -1; SMILES C/C(=C\Cc1c(O)c(C)c2c(c1O)C(=O)OC2)CC/C=C(\C)CCC(=O)[O-]; InChIKey LFMVGCLSSWANEO-GTAKWKLUSA-M

ChEBI 167389

Formed in:
- 2 O2 + H+ + Donor-H2 + 4-farnesyl-3,5-dihydroxy-6-methylphthalide <=> H2O + Acetone + Sulfur-Acceptors + (4E,8E)-10-(4,6-dihydroxy-7-methyl-3-oxo-1,3-dihydro-2-benzofuran-5-yl)-4,8-dimethyldeca-4,8-dienoate (rxn56143)
Consumed in:
- S-Adenosyl-L-methionine + (4E,8E)-10-(4,6-dihydroxy-7-methyl-3-oxo-1,3-dihydro-2-benzofuran-5-yl)-4,8-dimethyldeca-4,8-dienoate <=> S-Adenosyl-homocysteine + H+ + (4E,8E)-10-(4-hydroxy-6-methoxy-7-methyl-3-oxo-1,3-dihydro-2-benzofuran-5-yl)-4,8-dimethyldeca-4,8-dienoate (rxn56145)